In silico functional analyses and discovery of survival-associated microRNA signatures in pediatric osteosarcoma
In silico functional analyses and discovery of survival-associated microRNA signatures in pediatric osteosarcoma. Patricia C. Sanchez-Diaz, et al. Oncoscience. 2014;1(9):599-608. PMC4278335, Figure 4

(A) The GLIOMA signaling pathway of KEGG includes 26 genes that were highly regulated by the OV-miRs. Fifteen of the 42 survival-associated miRs were involved in this pathway. Eleven of the miRs (hsa-miR-876-5p, hsa-miR-1255b, hsa-miR573, hsa-miR-29a, hsa-miR-455-3p, hsa-miR374b, hsamiR- 545, hsa-miR-486-3p, hsa-miR-541, hsa-miR-656, and hsa-miR-let-7c) were of poor prognosis. miR/gene interactions included growth factors, oncogenes and tumor suppressor genes, such as IGF-1, PDGF, CDK6, E2F1, MDM2, RAS, SRC, AKT, ERK and PTEN. (B) The endocytosis pathway of KEGG was regulated by the RE-miRs. E3 ligases and deubiquitinases such as MDM2, SMUR1, NEDD4L, NEDD4, RNF41, ITCH, CBL, UBPY, and AMSH were targeted by 9 (hsa-miR-545, hsa-miR-541, hsa-miR-511, hsa-miR-888, hsa-miR-146-5p, hsamiR- 429, hsa-miR-374b, hsa-miR-500, and hsa-miR-656) of the predicted poor prognosis miRs.

Possible Homo sapiens genes, matched automatically to the figure's text: CALM3, EGF, EGFR, MTOR, PTEN, MDM2, MIR888, ARF6, ERBB4, LDLR, CLTC, CBL, EHD2, EPS15, RHOA, SMURF1, NEDD4L, CDC42, NEDD4, RNF41, ITCH, VPS45, EHD3, CHMP7, STAM, VPS28, VPS36, VPS25
